MNXR171823: reaction in the MetaNetX namespace

Reaction: N(4)-methylcytidine(839) in 12S rRNA (MNXM1091209) + S-adenosyl-L-homocysteine (MNXM1102167) = cytidine(839) in 12S rRNA (MNXM1091210) + S-adenosyl-L-methionine (MNXM1363767)
Not balanced or not checked.

The same reaction in each source database:
- Rhea 62524: cytidine(839) in 12S rRNA + S-adenosyl-L-methionine = N(4)-methylcytidine(839) in 12S rRNA + S-adenosyl-L-homocysteine + H(+)
